EC 3.5.1.58: N-benzyloxycarbonylglycine hydrolase

Class: Hydrolases (EC 3.-.-.-) > Acting on carbon-nitrogen bonds, other than peptide bonds (EC 3.5.-.-) > In linear amides (EC 3.5.1.-)
Reaction catalysed:
- N-benzyloxycarbonylglycine + H2O + H(+) = benzyl alcohol + glycine + CO2
Rhea reactions: N-benzyloxycarbonylglycine + H2O + H(+) = benzyl alcohol + glycine + CO2 (RHEA:20900)
Comments:
- Also acts, more slowly, on N-benzyloxycarbonylalanine, but not on the corresponding derivatives of other amino acids or on N-benzyloxycarbonylpeptides (cf. EC 3.5.1.64).
